Pathway: phenazine biosynthesis
Organism: Pseudomonas chlororaphis (Pseudomonas aureofaciens)

Class: Antibiotic biosynthesis

Member: Probable isochorismatase, gene phzA, UniProt Q51518, EC 3.3.2.1
  isochorismate + H2O = (2S,3S)-2,3-dihydroxy-2,3-dihydrobenzoate + pyruvate [RHEA:11112]
  Function: Involved in the biosynthesis of the antibiotic phenazine, a nitrogen-containing heterocyclic molecule having important roles in virulence, competition and biological control. This isochorismatase may remove pyruvate from chorismate during the formation of the phenazine ring structure and/or stabilize the phenazine biosynthetic complex.
Member: Anthranilate synthase, phenazine specific, gene phzB, UniProt Q51519, EC 4.1.3.27
  chorismate + L-glutamine = anthranilate + pyruvate + L-glutamate + H(+) [RHEA:21732]
  Function: Involved in the biosynthesis of the antibiotic, phenazine, a nitrogen-containing heterocyclic molecule having important roles in virulence, competition and biological control.
Member: Probable phospho-2-dehydro-3-deoxyheptonate aldolase, gene phzC, UniProt Q51517, EC 2.5.1.54
  D-erythrose 4-phosphate + phosphoenolpyruvate + H2O = 7-phospho-2-dehydro-3-deoxy-D-arabino-heptonate + phosphate [RHEA:14717]
Member: Dihydrophenazinedicarboxylate synthase, gene phzD, UniProt Q51521, EC 1.10.3.16
  (1R,6R)-1,4,5,5a,6,9-hexahydrophenazine-1,6-dicarboxylate + O2 => (1R,10aS)-1,4,10,10a-tetrahydrophenazine-1,6-dicarboxylate + H2O2 [RHEA:49888]
  (1R,10aS)-1,4,10,10a-tetrahydrophenazine-1,6-dicarboxylate + O2 => (5aS)-5,5a-dihydrophenazine-1,6-dicarboxylate + H2O2 [RHEA:49892]
  (1R,10aS)-1,4,10,10a-tetrahydrophenazine-1-carboxylate + O2 => (10aS)-10,10a-dihydrophenazine-1-carboxylate + H2O2 [RHEA:49940]
  (1R)-1,4,5,10-tetrahydrophenazine-1-carboxylate + O2 => (10aS)-10,10a-dihydrophenazine-1-carboxylate + H2O2 [RHEA:49948]
  Cofactors: FMN
  Evidence for the pathway: curator inference (PMID:8586283)
Member: Trans-2,3-dihydro-3-hydroxyanthranilate isomerase, gene phzF, UniProt Q51520, EC 5.3.3.17
  (5S,6S)-6-amino-5-hydroxycyclohexa-1,3-diene-1-carboxyate = (1R,6S)-6-amino-5-oxocyclohex-2-ene-1-carboxylate [RHEA:28182]
  Function: Isomerase that catalyzes the condensation of two molecules of trans-2,3-dihydro-3-hydroxyanthranilic acid (DHHA) into the phenazine ring system. The final product is not yet known.
